Large1 mouse PMID:15788414
GO-CAM causal activity model. Organism: Mus musculus.
Gene products: Large1

Activities in causal order:
1. activity of Large1 [PMID 15788414]
   is causally upstream of or within step 2 (glycoprotein biosynthetic process) [PMID 15788414]
2. glycoprotein biosynthetic process
3. activity of Large1 [PMID 15788414]
   is causally upstream of or within laminin binding [PMID 15788414]
4. activity of Large1 [PMID 15788414]
   is causally upstream of or within protein modification process [PMID 15788414]